Regulation of Schistosoma mansoni Development and Reproduction by the Mitogen-Activated Protein Kinase Signaling Pathway
Regulation of Schistosoma mansoni Development and Reproduction by the Mitogen-Activated Protein Kinase Signaling Pathway. Luiza Freire de Andrade, et al. PLoS Negl Trop Dis. 2014 Jun;8(6):e2949. PMC4063740, F8

(A) EGF activates the Ras/ERK signaling pathway. EGFR transmits the signal to the intracellular environment through the activation of Ras and sequential phosphorylation of SmRAF (ePK of TKL group and raf family), SmSTE7 (ePK of STE group and STE7family) and SmERK (ePK of CMGC group, MAPK family and ERK1/2 subfamily). Activated ERK translocates to the nucleus and inhibits the formation of the elk1/SRF complex and, in this case, oviposition remains constant. In B and C, SmRas or SmERK activity is interfered with (via RNAi) and the signal is not transmitted. Elk1 forms a complex with SRF which binds to the c-Fos promoter and this initiates c-Fos transcription that subsequently prevents the egg laying.

Possible Homo sapiens genes, matched automatically to the figure's text: EGF, EGFR, GRB2, SRF
